Reaction: NADH + H+ + Sepiapterin <-> NAD+ + 7,8-Dihydrobiopterin (SABIO-RK)

Rattus norvegicus: sepiapterin reductase (EC 1.1.1.153), Spr (P18297). Source: Carbonyl reductase activity of sepiapterin reductase from rat erythrocytes (PMID 3904835).
  - Sepiapterin + NADH + H+ => 7,8-Dihydrobiopterin + NAD+; tissue erythrocyte; rate law Michaelis-Menten; pH 6.4, 25 °C; Vmax 0.000255 ± 1.667e-06 mol s^-1 g^-1, Vmax/Km(Sepiapterin) 7.667 l g^-1 s^-1, concentration(NADH) 0.0003 M, Km(Sepiapterin) 3.36e-05 ± 1.3e-06 M
  - NADH + Sepiapterin + H+ => 7,8-Dihydrobiopterin + NAD+; tissue erythrocyte; rate law Michaelis-Menten; pH 6.4, 25 °C; Km(NADH) 0.0001317 ± 1.19e-05 M, concentration(Sepiapterin) 0.00015 M, Vmax 0.000255 ± 1.667e-06 mol s^-1 g^-1